Kinase: FES (FES proto-oncogene, tyrosine kinase)
Species: Homo sapiens
Database: PhosphoSitePlus kinase-substrate dataset
Notation: residue and position, then seven residues on each side, with modifiable residues in lower case

Substrates (3):
- FES (FES proto-oncogene, tyrosine kinase): Y811 RPSFSTIyQELQSIR in PK_Tyr_Ser-Thr (in vivo and in vitro); Y713 REEADGVyAAsGGLR in PK_Tyr_Ser-Thr (in vivo and in vitro)
- NSF (N-ethylmaleimide sensitive factor, vesicle fusing ATPase): Y83 QEIEVSLyTFDKAKQ in CDC48_N (in vitro)
- BCR (BCR activator of RhoGEF and GTPase): Y246 sCGVDGDyEDAELNP (in vitro)
